# Levonorgestrel (JAN/USP/INN)
KEGG drug D00950
Also called: Mirena (TN); Norplant (TN); Skyla (TN)

Properties:
* Formula: C21H28O2
* Exact mass: 312.2089
* Mol weight: 312.44

Efficacy:
* Contraceptive, Progesterone receptor agonist

Targets:
* NR3C3 (PGR)

Pathways of the targets:
* Oocyte meiosis (hsa04114)
* Progesterone-mediated oocyte maturation (hsa04914)
* Estrogen signaling pathway (hsa04915)

Class:
* Hormonal agent
* DG02004  Progesterone
* DG01666  Progesterone receptor agonist

Classification:
* Anatomical Therapeutic Chemical (ATC) classification > G GENITO URINARY SYSTEM AND SEX HORMONES > G03 SEX HORMONES AND MODULATORS OF THE GENITAL SYSTEM > G03A HORMONAL CONTRACEPTIVES FOR SYSTEMIC USE > G03AC Progestogens > G03AC03 Levonorgestrel
* Anatomical Therapeutic Chemical (ATC) classification > G GENITO URINARY SYSTEM AND SEX HORMONES > G03 SEX HORMONES AND MODULATORS OF THE GENITAL SYSTEM > G03A HORMONAL CONTRACEPTIVES FOR SYSTEMIC USE > G03AD Emergency contraceptives > G03AD01 Levonorgestrel
* USP drug classification > Contraceptives > Oral Progestins > Levonorgestrel
* USP drug classification > Contraceptives > Contraceptives, Other > Levonorgestrel
* USP drug classification > Hormonal Agents, Stimulant/Replacement/Modifying (Sex Hormones/Modifiers) > Progestins > Levonorgestrel
* Therapeutic category of drugs in Japan > 2  Agents affecting individual organs > 25  Urogenital and anal organ agents > 252  Genital organ agents > 2529  Others
* Therapeutic category of drugs in Japan > 2  Agents affecting individual organs > 25  Urogenital and anal organ agents > 254  Contraceptives > 2549  Others
* Risk category of Japanese OTC drugs > Drugs requiring guidance > New approved switch OTC drugs > Levonorgestrel
* Drug groups > Hormonal agent > DG02004  Progesterone
* Drug groups > Hormonal agent > DG01666  Progesterone receptor agonist
* Drug classes > Endocrine and hormonal agent > DG02004  Progesterone
* Target-based classification of drugs > Nuclear receptors > Estrogen like receptors > 3-Ketosteroid receptor > NR3C3 (PGR)
* Rx-to-OTC switch list in the USA [br08315.html]

Comment:
* Progestin
* Same as: C08149
* Therapeutic category: 2529 2549
* ATC code: G03AC03 G03AD01
* Product: D00950<JP/US>
* Product (mixture): D04482<JP/US> D09187<JP/US>

Cross-references:
* CAS: 797-63-7
* PubChem: 7848013
* ChEBI: 6443
* PDB-CCD: NOG[PDBj]
* LigandBox: D00950
* NIKKAJI: J7.097A
